Pathomechanisms and Treatment Implications for Stroke in COVID-19: A Review of the Literature
Pathomechanisms and Treatment Implications for Stroke in COVID-19: A Review of the Literature. Brian Stamm, et al. Life (Basel). 2022 Feb;12(2):207. PMC8877423, F2

Proposed pathomechanisms of intracerebral hemorrhage (ICH) in COVID-19 infection: direct and indirect pathways involving endothelial dysfunction. (A) Direct pathway: SARS-CoV-2 invasion of endothelial cells through ACE2 receptors may lead to endothelial cell death, vessel dysfunction, and rupture. Downregulation of ACE2 receptors may increase angiotensin II levels, resulting in hypertension and increased ICH risk. (B) Indirect pathway: SARS-CoV-2 interaction with endothelial ACE2 receptors leads to cytokine and chemokine release. This inflammatory response can interrupt tight junctions within the blood–brain barrier, increasing ICH risk. In addition to the direct and indirect pathways, ICH risk is increased by other risk factors such as anticoagulation, ICU admission, consumptive coagulopathy, and preexisting comorbidities. Created with BioRender.com (accessed on 20 January 2022).
